Pathway figure: Activation of apoptotic and survival pathways by TNF
Paper: Redox Regulation of Tumor Necrosis Factor Signaling. Derick Han, et al. Antioxid Redox Signal. 2009 Sep;11(9):2245-2263. PMC2819802, F1
Automatic matches of the figure's words to Homo sapiens gene names (unchecked): TNF, TRADD, TRAF2, BID, GADD45B, FADD

Caption: Activation of apoptotic and survival pathways by TNF. The pleiotropic biologic effects of TNF can be attributed to its ability to activate apoptotic and survival pathways simultaneously. The apoptotic pathway is initialized by the formation of complex I, which is eventually internalized to form complex II. Complex II activates caspase-8, which cleaves Bid to tBid, which translocates to mitochondria and permeabilizes the mitochondrial outer membrane to allow cytochrome c release and possibly to increase mitochondrial ROS generation. The newly released cytochrome c can further activate other caspases, which can target mitochondria, leading to a positive-feedback loop, resulting in extensive caspase activation and ROS generation and ultimately apoptosis. TRAF-2 in complex I also activates the MAP kinase cascade [ASK-1, MKK4/7 (not shown)], leading to the activation of JNK, important in mediating apoptosis in some cells. After activation, JNK translocates to mitochondria and promotes cytochrome c release, mitochondrial permeability transition, and possibly increased ROS generation. Because JNK can be activated by ROS, a positive-feedback loop may ensue in which JNK translocation to mitochondria causes increased ROS generation, which activates more JNK molecules. The survival pathway is mediated by NF-κB transcription of survival genes that block many proteins involved in apoptosis. Complex I will activate IKK, which phosphorylates IκB-α, promoting its ubiquitination and degradation. The degradation of IκB-α releases NF-κB, allowing NF-κB to translocate to the nucleus and promote transcription of survival genes. Consequently, the transcription of NF-κB–regulated proteins, not apoptosis, is the major response to TNF in hepatocytes and other primary cells, under normal conditions.
